One subsystem of Published model T_Maritima, a genome-scale metabolic model of Thermotoga maritima MSB8: 2 reactions.
The model file names no subsystems; reactions are grouped by the subsystem or pathway that their identifiers have in BiGG, VMH, KEGG or MetaCyc, so a group may be only a fragment of its pathway.

1. synthesis of 13,14-Dimethyloctacosanedioic acid (C30:0)
   Myristoyl-ACP (n-C14:0ACP) + Palmitoyl-ACP (n-C16:0ACP) -> acyl carrier protein + 13,14-Dimethyloctacosanedioic acid ACP (C30:0 ACP)  (cytoplasm)

2. synthesis of 15,16-Dimethyltriacontanedioic acid (C32:0)
   2 Palmitoyl-ACP (n-C16:0ACP) -> acyl carrier protein + 15,16-Dimethyltriacontanedioic acid ACP (C32:0 ACP)  (cytoplasm)

Subsystem: Lipid Biosynthesis